WNK-SPAK-NCC pathway and WNK ubiquitination by the CUL3-KLHL3 E3 ubiquitin ligase complex
WNK-SPAK/OSR1-NCC kinase signaling pathway as a novel target for the treatment of salt-sensitive hypertension. Archie Brown, et al. Acta Pharmacol Sin. 2021 Apr;42(4):508-517. PMC8115323, F1

a WNK-SPAK/OSR1-NCC pathway: L-WNK1 or WNK4 binds to the CCT domain of SPAK/OSR1 and phosphorylates its T-loop kinase domain. SPAK is phosphorylated at Thr233 and OSR1 is phosphorylated at Thr185. The scaffold protein MO25 binds to phosphorylated SPAK/OSR1, activating it further. The CCT domain of activated SPAK/OSR1 binds to the RFTI motif of NCC. The T-loop kinase domain of SPAK/OSR1 phosphorylates NCC at three amino acid residues: Thr46, Thr55, and Thr60. This activates NCC, allowing the cotransport of NaCl from the tubule lumen. b WNK ubiquitination by the CUL3-KLHL3 E3 ubiquitin ligase complex: L-WNK1 or WNK4 is bound to the CUL3-KLHL3 E3 ubiquitin ligase complex via the C terminus domain of KLHL3. RING-box protein 1 is bound to the BTB domain of CUL3 and recruits an E2 ubiquitin-conjugating enzyme that ubiquitinates L-WNK1 or WNK4. This targets WNK1/4 for proteasomal degradation, thereby reducing the amount of available L-WNK1 or WNK4.

Automatic matches of the figure's words to Homo sapiens gene names (unchecked): OSR1, WNK1, WNK4, NHS, KLHL3, CUL3
